acetamiprid
Rattus norvegicus, Comparative Toxicogenomics Database, MeSH C464485

Acetamiprid results in decreased expression of mRNA:
- Actrt2, Cacng1, Dcdc2a, Des, Hspb7, Iqcf1, Lmod2, Mb, Myog, Nags, Ndufaf2, Or52s20, Or6d13b, Slco1b2, Tnni2, Unc45b (PMID 27782041)
- mt-Co1, Cox4i1, mt-Nd1, mt-Nd2, Sod2 (PMID 37350525)
- Bcl2, Chrna7, Mapk3 (PMID 39067744)
- Cyp11a1, Hsd3b5, Star (PMID 28395332)
- Grin1, Grin2a, Grin2b (PMID 33523378)

Acetamiprid results in increased expression of mRNA:
- Asap2, B3gnt9, Cacna1h, Card11, Dcdc2a, F2rl2, Mcmdc2, Napb, Phf21b, Plac8, Slc45a3, Tada2b (PMID 27782041)
- Bax, Casp3, Mapk8 (PMID 39067744)

Acetamiprid results in increased expression of protein:
- Casp3, Tnni3 (PMID 39067744)
- Cd68 (PMID 39719252)
- Fasn (PMID 35124148)
- Lhb (PMID 28395332)

Acetamiprid results in increased activity of protein:
- Ache (PMID 37350525)
- Bche (PMID 38011675)
- Gpt (PMID 35124148)

Acetamiprid results in decreased expression of protein:
- Cyp11a1, Star (PMID 28395332)

Acetamiprid results in decreased activity of protein:
- Cat (PMID 37350525)

Interactions in context:
- Berberine inhibits the reaction [acetamiprid results in increased activity of ACHE protein] (PMID 37350525)
- Resveratrol inhibits the reaction [acetamiprid results in increased expression of BAX mRNA] (PMID 39067744)
- Resveratrol inhibits the reaction [acetamiprid results in decreased expression of BCL2 mRNA] (PMID 39067744)
- Resveratrol inhibits the reaction [acetamiprid results in increased expression of CASP3 mRNA] (PMID 39067744)
- Resveratrol inhibits the reaction [acetamiprid results in increased expression of CASP3 protein] (PMID 39067744)
- Berberine inhibits the reaction [acetamiprid results in decreased activity of CAT protein] (PMID 37350525)
- Resveratrol inhibits the reaction [acetamiprid results in decreased expression of CHRNA7 mRNA] (PMID 39067744)
- acetamiprid results in increased activity of [NACHRA8 protein co-treated with CHRNB2 protein] (PMID 25459289)
- acetamiprid results in increased activity of [NACHRALPHA1 protein co-treated with CHRNB2 protein] (PMID 16981889, 25459289)
- Berberine inhibits the reaction [acetamiprid results in decreased expression of COX1 mRNA] (PMID 37350525)
- Berberine inhibits the reaction [acetamiprid results in decreased expression of COX4I1 mRNA] (PMID 37350525)
- Vitamin E inhibits the reaction [acetamiprid results in decreased expression of CYP11A mRNA] (PMID 28395332)
- Vitamin E inhibits the reaction [acetamiprid results in decreased expression of CYP11A protein] (PMID 28395332)
- Folic Acid inhibits the reaction [acetamiprid results in increased expression of FASN protein] (PMID 35124148)
- Folic Acid inhibits the reaction [acetamiprid results in increased activity of GPT protein] (PMID 35124148)
- Vitamin E inhibits the reaction [acetamiprid results in decreased expression of HSD3B5 mRNA] (PMID 28395332)
- Vitamin E inhibits the reaction [acetamiprid results in increased expression of LHB protein] (PMID 28395332)
- Resveratrol inhibits the reaction [acetamiprid results in decreased expression of MAPK3 mRNA] (PMID 39067744)
- Resveratrol inhibits the reaction [acetamiprid results in increased expression of MAPK8 mRNA] (PMID 39067744)
- Berberine inhibits the reaction [acetamiprid results in decreased expression of ND1 mRNA] (PMID 37350525)
- Berberine inhibits the reaction [acetamiprid results in decreased expression of ND2 mRNA] (PMID 37350525)
- Berberine inhibits the reaction [acetamiprid results in decreased expression of SOD2 mRNA] (PMID 37350525)
- Vitamin E inhibits the reaction [acetamiprid results in decreased expression of STAR mRNA] (PMID 28395332)
- Vitamin E inhibits the reaction [acetamiprid results in decreased expression of STAR protein] (PMID 28395332)
- Resveratrol inhibits the reaction [acetamiprid results in increased expression of TNNI3 protein] (PMID 39067744)

Effects on cell and tissue processes:
- acetamiprid results in increased alkaline phosphatase activity, in Serum (PMID 35124148)
- Folic Acid inhibits the reaction [acetamiprid results in increased alkaline phosphatase activity], in Serum (PMID 35124148)
- acetamiprid results in increased apoptotic chromosome condensation, in Myocytes, Cardiac (PMID 39067744)
- Resveratrol inhibits the reaction [acetamiprid results in increased apoptotic chromosome condensation], in Myocytes, Cardiac (PMID 39067744)
- acetamiprid results in decreased ATP biosynthetic process, in Leydig Cells (PMID 28395332)
- Vitamin E inhibits the reaction [acetamiprid results in decreased ATP biosynthetic process], in Leydig Cells (PMID 28395332)
- acetamiprid results in decreased cAMP biosynthetic process, in Leydig Cells (PMID 28395332)
- Vitamin E inhibits the reaction [acetamiprid results in decreased cAMP biosynthetic process], in Leydig Cells (PMID 28395332)
- acetamiprid results in increased cell death, in Liver, Hepatocytes (PMID 35124148)
- Folic Acid inhibits the reaction [acetamiprid results in increased cell death], in Liver, Hepatocytes (PMID 35124148)
- acetamiprid affects cell population proliferation, in Lymphocytes (PMID 25308553)
- acetamiprid results in decreased cellular metabolic process, in Epididymis, Spermatozoa (PMID 35124148)
- Folic Acid inhibits the reaction [acetamiprid results in decreased cellular metabolic process], in Epididymis, Spermatozoa (PMID 35124148)
- acetamiprid affects cerebellar Purkinje cell layer structural organization, in Embryo, Mammalian, Brain, Cerebellum, Purkinje Cells (PMID 39719252)
- acetamiprid results in increased collagen fibril organization, in Liver (PMID 35124148)
- acetamiprid results in increased collagen fibril organization, in Kidney (PMID 35124148)
- Folic Acid inhibits the reaction [acetamiprid results in increased collagen fibril organization], in Liver (PMID 35124148)
- Folic Acid inhibits the reaction [acetamiprid results in increased collagen fibril organization], in Kidney (PMID 35124148)
- acetamiprid results in increased creatine kinase activity, in Serum (PMID 39067744)
- Resveratrol inhibits the reaction [acetamiprid results in increased creatine kinase activity], in Serum (PMID 39067744)
- acetamiprid results in decreased cytochrome-c oxidase activity, in Prosencephalon, Mitochondria (PMID 37350525)
- acetamiprid results in decreased cytochrome-c oxidase activity, in Mesencephalon, Mitochondria (PMID 37350525)
- acetamiprid results in decreased cytochrome-c oxidase activity, in Rhombencephalon, Mitochondria (PMID 37350525)
- Berberine inhibits the reaction [acetamiprid results in decreased cytochrome-c oxidase activity], in Prosencephalon, Mitochondria (PMID 37350525)
- Berberine inhibits the reaction [acetamiprid results in decreased cytochrome-c oxidase activity], in Mesencephalon, Mitochondria (PMID 37350525)
- Berberine inhibits the reaction [acetamiprid results in decreased cytochrome-c oxidase activity], in Rhombencephalon, Mitochondria (PMID 37350525)
- acetamiprid results in decreased dendrite arborization, in Purkinje Cells (PMID 27782041)
- acetamiprid results in increased detection of oxidative stress, in Prosencephalon (PMID 37350525)
- acetamiprid results in increased detection of oxidative stress, in Mesencephalon (PMID 37350525)
- acetamiprid results in increased detection of oxidative stress, in Rhombencephalon (PMID 37350525)
- acetamiprid results in increased detection of oxidative stress, in Myocardium (PMID 39067744)
- [acetamiprid results in increased detection of oxidative stress] which results in decreased abundance of Glutathione, in Myocardium (PMID 39067744)
- [acetamiprid results in increased detection of oxidative stress] which results in increased abundance of Malondialdehyde, in Prosencephalon (PMID 37350525)
- [acetamiprid results in increased detection of oxidative stress] which results in increased abundance of Malondialdehyde, in Mesencephalon (PMID 37350525)
- [acetamiprid results in increased detection of oxidative stress] which results in increased abundance of Malondialdehyde, in Rhombencephalon (PMID 37350525)
- [acetamiprid results in increased detection of oxidative stress] which results in increased abundance of Malondialdehyde, in Myocardium (PMID 39067744)
- [acetamiprid results in increased detection of oxidative stress] which results in increased lipid oxidation, in Prosencephalon (PMID 37350525)
- [acetamiprid results in increased detection of oxidative stress] which results in increased lipid oxidation, in Mesencephalon (PMID 37350525)
- [acetamiprid results in increased detection of oxidative stress] which results in increased lipid oxidation, in Rhombencephalon (PMID 37350525)
- [[acetamiprid results in increased detection of oxidative stress] which results in increased lipid oxidation] which results in increased abundance of Malondialdehyde, in Prosencephalon (PMID 37350525)
- [[acetamiprid results in increased detection of oxidative stress] which results in increased lipid oxidation] which results in increased abundance of Malondialdehyde, in Mesencephalon (PMID 37350525)
- [[acetamiprid results in increased detection of oxidative stress] which results in increased lipid oxidation] which results in increased abundance of Malondialdehyde, in Rhombencephalon (PMID 37350525)
- [acetamiprid results in increased detection of oxidative stress] which results in increased protein oxidation, in Prosencephalon (PMID 37350525)
- [acetamiprid results in increased detection of oxidative stress] which results in increased protein oxidation, in Mesencephalon (PMID 37350525)
- [acetamiprid results in increased detection of oxidative stress] which results in increased protein oxidation, in Rhombencephalon (PMID 37350525)
- Berberine inhibits the reaction [[acetamiprid results in increased detection of oxidative stress] which results in increased abundance of Malondialdehyde], in Prosencephalon (PMID 37350525)
- Berberine inhibits the reaction [[acetamiprid results in increased detection of oxidative stress] which results in increased abundance of Malondialdehyde], in Mesencephalon (PMID 37350525)
- Berberine inhibits the reaction [[acetamiprid results in increased detection of oxidative stress] which results in increased abundance of Malondialdehyde], in Rhombencephalon (PMID 37350525)
- Berberine inhibits the reaction [[acetamiprid results in increased detection of oxidative stress] which results in increased lipid oxidation], in Prosencephalon (PMID 37350525)
- Berberine inhibits the reaction [[acetamiprid results in increased detection of oxidative stress] which results in increased lipid oxidation], in Mesencephalon (PMID 37350525)
- Berberine inhibits the reaction [[acetamiprid results in increased detection of oxidative stress] which results in increased lipid oxidation], in Rhombencephalon (PMID 37350525)
- Berberine inhibits the reaction [[acetamiprid results in increased detection of oxidative stress] which results in increased protein oxidation], in Prosencephalon (PMID 37350525)
- Berberine inhibits the reaction [[acetamiprid results in increased detection of oxidative stress] which results in increased protein oxidation], in Mesencephalon (PMID 37350525)
- Berberine inhibits the reaction [[acetamiprid results in increased detection of oxidative stress] which results in increased protein oxidation], in Rhombencephalon (PMID 37350525)
- Resveratrol inhibits the reaction [[acetamiprid results in increased detection of oxidative stress] which results in decreased abundance of Glutathione], in Myocardium (PMID 39067744)
- Resveratrol inhibits the reaction [[acetamiprid results in increased detection of oxidative stress] which results in increased abundance of Malondialdehyde], in Myocardium (PMID 39067744)
- acetamiprid results in decreased glutamate biosynthetic process, in Hippocampus (PMID 33523378)
- acetamiprid affects glutathione metabolic process, in Prosencephalon (PMID 37350525)
- acetamiprid affects glutathione metabolic process, in Mesencephalon (PMID 37350525)
- acetamiprid affects glutathione metabolic process, in Rhombencephalon (PMID 37350525)
- [acetamiprid affects glutathione metabolic process] which results in decreased abundance of Glutathione, in Prosencephalon (PMID 37350525)
- [acetamiprid affects glutathione metabolic process] which results in decreased abundance of Glutathione, in Mesencephalon (PMID 37350525)
- [acetamiprid affects glutathione metabolic process] which results in decreased abundance of Glutathione, in Rhombencephalon (PMID 37350525)
- Berberine inhibits the reaction [[acetamiprid affects glutathione metabolic process] which results in decreased abundance of Glutathione], in Prosencephalon (PMID 37350525)
- Berberine inhibits the reaction [[acetamiprid affects glutathione metabolic process] which results in decreased abundance of Glutathione], in Mesencephalon (PMID 37350525)
- Berberine inhibits the reaction [[acetamiprid affects glutathione metabolic process] which results in decreased abundance of Glutathione], in Rhombencephalon (PMID 37350525)
- acetamiprid affects hemoglobin metabolic process, in Blood (PMID 35124148)
- Folic Acid inhibits the reaction [acetamiprid affects hemoglobin metabolic process], in Blood (PMID 35124148)
- acetamiprid results in increased L-aspartate:2-oxoglutarate aminotransferase activity, in Serum (PMID 35124148)
- Folic Acid inhibits the reaction [acetamiprid results in increased L-aspartate:2-oxoglutarate aminotransferase activity], in Serum (PMID 35124148)
- acetamiprid results in increased leukocyte migration involved in inflammatory response, in Liver (PMID 35124148)
- acetamiprid results in increased leukocyte migration involved in inflammatory response, in Myocytes, Cardiac (PMID 39067744)
- Folic Acid inhibits the reaction [acetamiprid results in increased leukocyte migration involved in inflammatory response], in Liver (PMID 35124148)
- Resveratrol inhibits the reaction [acetamiprid results in increased leukocyte migration involved in inflammatory response], in Myocytes, Cardiac (PMID 39067744)
- acetamiprid results in increased lipid catabolic process, in Leydig Cells (PMID 28395332)
- Vitamin E inhibits the reaction [acetamiprid results in increased lipid catabolic process], in Leydig Cells (PMID 28395332)
- acetamiprid results in increased lipid droplet formation, in Liver, Hepatocytes (PMID 35124148)
- Folic Acid inhibits the reaction [acetamiprid results in increased lipid droplet formation], in Liver, Hepatocytes (PMID 35124148)
- acetamiprid results in increased microglial cell proliferation, in Embryo, Mammalian, Brain, Cerebellum, Microglia (PMID 39719252)
- acetamiprid results in decreased mitochondrion organization, in Leydig Cells (PMID 28395332)
- Vitamin E inhibits the reaction [acetamiprid results in decreased mitochondrion organization], in Leydig Cells (PMID 28395332)
- acetamiprid results in decreased NADH dehydrogenase (ubiquinone) activity, in Prosencephalon, Mitochondria (PMID 37350525)
- acetamiprid results in decreased NADH dehydrogenase (ubiquinone) activity, in Mesencephalon, Mitochondria (PMID 37350525)
- acetamiprid results in decreased NADH dehydrogenase (ubiquinone) activity, in Rhombencephalon, Mitochondria (PMID 37350525)
- Berberine inhibits the reaction [acetamiprid results in decreased NADH dehydrogenase (ubiquinone) activity], in Prosencephalon, Mitochondria (PMID 37350525)
- Berberine inhibits the reaction [acetamiprid results in decreased NADH dehydrogenase (ubiquinone) activity], in Mesencephalon, Mitochondria (PMID 37350525)
- Berberine inhibits the reaction [acetamiprid results in decreased NADH dehydrogenase (ubiquinone) activity], in Rhombencephalon, Mitochondria (PMID 37350525)
- acetamiprid results in increased necrotic cell death, in Liver (PMID 35124148)
- acetamiprid results in increased necrotic cell death, in Kidney Tubules (PMID 35124148)
- acetamiprid results in increased necrotic cell death, in Mesencephalon (PMID 37350525)
- acetamiprid results in increased necrotic cell death, in Myocytes, Cardiac (PMID 39067744)
- Berberine inhibits the reaction [acetamiprid results in increased necrotic cell death], in Mesencephalon (PMID 37350525)
- Folic Acid inhibits the reaction [acetamiprid results in increased necrotic cell death], in Liver (PMID 35124148)
- Folic Acid inhibits the reaction [acetamiprid results in increased necrotic cell death], in Kidney Tubules (PMID 35124148)
- Resveratrol affects the reaction [acetamiprid results in increased necrotic cell death], in Myocytes, Cardiac (PMID 39067744)
- acetamiprid results in increased nitric oxide biosynthetic process, in Leydig Cells (PMID 28395332)
- Vitamin E inhibits the reaction [acetamiprid results in increased nitric oxide biosynthetic process], in Leydig Cells (PMID 28395332)
- acetamiprid affects regulation of cell population proliferation, in Embryo, Mammalian, Brain, Cerebellum, Purkinje Cells (PMID 39719252)
- acetamiprid results in decreased spermatogenesis, in Testis (PMID 28395332)
- Vitamin E inhibits the reaction [acetamiprid results in decreased spermatogenesis], in Testis (PMID 28395332)
- acetamiprid results in decreased sperm motility, in Epididymis, Spermatozoa (PMID 35124148)
- Folic Acid inhibits the reaction [acetamiprid results in decreased sperm motility], in Epididymis, Spermatozoa (PMID 35124148)
- acetamiprid results in decreased succinate dehydrogenase (ubiquinone) activity, in Prosencephalon, Mitochondria (PMID 37350525)
- acetamiprid results in decreased succinate dehydrogenase (ubiquinone) activity, in Mesencephalon, Mitochondria (PMID 37350525)
- acetamiprid results in decreased succinate dehydrogenase (ubiquinone) activity, in Rhombencephalon, Mitochondria (PMID 37350525)
- Berberine inhibits the reaction [acetamiprid results in decreased succinate dehydrogenase (ubiquinone) activity], in Prosencephalon, Mitochondria (PMID 37350525)
- Berberine inhibits the reaction [acetamiprid results in decreased succinate dehydrogenase (ubiquinone) activity], in Mesencephalon, Mitochondria (PMID 37350525)
- Berberine inhibits the reaction [acetamiprid results in decreased succinate dehydrogenase (ubiquinone) activity], in Rhombencephalon, Mitochondria (PMID 37350525)
- acetamiprid results in decreased superoxide dismutase activity, in Prosencephalon (PMID 37350525)
- acetamiprid results in decreased superoxide dismutase activity, in Mesencephalon (PMID 37350525)
- acetamiprid results in decreased superoxide dismutase activity, in Rhombencephalon (PMID 37350525)
- Berberine inhibits the reaction [acetamiprid results in decreased superoxide dismutase activity], in Prosencephalon (PMID 37350525)
- Berberine inhibits the reaction [acetamiprid results in decreased superoxide dismutase activity], in Mesencephalon (PMID 37350525)
- Berberine inhibits the reaction [acetamiprid results in decreased superoxide dismutase activity], in Rhombencephalon (PMID 37350525)
- acetamiprid affects testosterone biosynthetic process, in Serum (PMID 35124148)
- [acetamiprid affects testosterone biosynthetic process] which results in decreased abundance of Testosterone, in Serum (PMID 35124148)
- acetamiprid results in decreased testosterone biosynthetic process, in Plasma (PMID 28395332)
- Folic Acid inhibits the reaction [[acetamiprid affects testosterone biosynthetic process] which results in decreased abundance of Testosterone], in Serum (PMID 35124148)
- Vitamin E inhibits the reaction [acetamiprid results in decreased testosterone biosynthetic process], in Plasma (PMID 28395332)
- [Folic Acid co-treated with acetamiprid] affects urea metabolic process, in Serum (PMID 35124148)
- [[Folic Acid co-treated with acetamiprid] affects urea metabolic process] which results in decreased abundance of Urea, in Serum (PMID 35124148)
